Ascorbic Acid (part 1 of 8)
Homo sapiens, Comparative Toxicogenomics Database, MeSH D001205

Ascorbic Acid results in decreased expression of mRNA:
- AARS1, ASNS, CBS, DKK1, EIF2S2, EIF3A, EIF3C, EIF4A1, EPRS1, GARS1, HERPUD1, HSPA5, HSPA9, IARS1, LOXL2, MTHFD2, NARS1, P4HA2, PCK2, PDIA2, PHGDH, PSA, SERPINB2, SHMT2, SMC6, TARS1, TRIB3, WARS1, WARS2 (PMID 19197388)
- BKGD, EIF4A2P4, ELP6, GPN1, HNRNPA1P7, OGFOD1, PAPSS1, TOMM7, VPS41 (PMID 25555879)
- ENO1, GAPDH, HK1, LDHA, PFKM, PGK1, PGM1, PKM, SLC2A1 (PMID 38160894)
- BCL2, BIRC5, CCND1, EGFR, FLT1, KDR, MET (PMID 21919647)
- CXCL10, CXCL6 (PMID 19932582)
- STAT1, TYK2 (PMID 30597948)
- SULT1A1, SULT1A3 (PMID 21144891)
- ADCY6 (PMID 17303424)
- APOA1 (PMID 16423621)
- NFE2L3 (PMID 25130429)
- PCSK9 (PMID 32913121)
- PMP22 (PMID 15034573)
- SLC23A1 (PMID 20471816)
- TNFRSF11B (PMID 17664058)

Ascorbic Acid results in increased expression of mRNA:
- AUTS2, CMIP, FAT1, FBLN1, FN3KRP, GPC1, GRN, HCFC1, PFAS, PRAMEF13 (PMID 25555879)
- AKR1B10, AKR1C2, GPAT3, SLC7A11 (PMID 26198647)
- ALPL, IBSP, RUNX2 (PMID 28105418)
- CAT, GPX1, SOD1 (PMID 31576639)
- CYP11A1, CYP19A1, HSD3B1 (PMID 17901237)
- CASP3, CASP8 (PMID 30597948)
- FOXO3, LDLR (PMID 32913121)
- GSTO1, NFE2L2 (PMID 31610155)
- POU5F1, SOX2 (PMID 21166886)
- COL1A1 (PMID 12510807)
- HMOX1 (PMID 33248029)
- NFE2L1 (PMID 25130429)
- PPARGC1A (PMID 23056435)
- SOD2 (PMID 19932582)
- TAGLN (PMID 18607632)

Ascorbic Acid results in decreased expression of protein:
- ENO1, GAPDH, HK1, LDHA, MKI67, PFKM, PGK1, PGM1, PKM, SLC2A1 (PMID 38160894)
- SP1, SP3, SP4 (PMID 21919647)
- CYBRD1, SLC11A2 (PMID 18815723)
- APOA1 (PMID 16423621)
- KEAP1 (PMID 31610155)
- NFE2L3 (PMID 25130429)
- PCSK9 (PMID 32913121)
- SLC23A1 (PMID 20471816)

Ascorbic Acid results in decreased activity of protein:
- CYP1A1, CYP2A6, CYP2E1 (PMID 17512695)
- CASP3 (PMID 17618090)
- HLCS (PMID 26303405)
- IKZF1 (PMID 17664058)
- PON1 (PMID 15104111)

Ascorbic Acid affects the expression of mRNA:
- AKT2, STAT3, STAT6 (PMID 30597948)
- CCL2, CXCL8, VNN3P (PMID 19932582)

Ascorbic Acid results in increased expression of protein:
- CYBRD1, SLC11A2 (PMID 18815723)
- LDLR (PMID 32913121)
- NFE2L1 (PMID 25130429)
- NFE2L2 (PMID 31610155)
- TIMP1 (PMID 12510807)

Ascorbic Acid results in increased activity of protein:
- CAT (PMID 31610155)
- CFTR (PMID 14993613)
- NOS2 (PMID 20179380)
- NOS3 (PMID 11243424)
- PEPD (PMID 28285367)

Ascorbic Acid deficiency results in increased expression of mRNA:
- CXCL10, CXCL6, SOD2, VNN3P (PMID 19932582)
- SLC23A1 (PMID 20471816)

Ascorbic Acid affects the expression of protein:
- PKM, SLC2A1 (PMID 38160894)
- CAT (PMID 10772068)

Ascorbic Acid deficiency affects the expression of mRNA:
- CCL2, CXCL8 (PMID 19932582)

Ascorbic Acid results in increased reduction of protein modified form:
- AKR1B1 (PMID 19061876)

Ascorbic Acid affects the localization of protein:
- FOXO3 (PMID 32913121)

Ascorbic Acid results in increased degradation of protein:
- HIF1A (PMID 19074761)

Ascorbic Acid affects the activity of protein polymorphism:
- HP (PMID 19769483)

Ascorbic Acid deficiency results in increased expression of protein:
- SLC23A1 (PMID 20471816)

Ascorbic Acid results in decreased metabolism of protein:
- SREBF2 (PMID 32913121)

Ascorbic Acid results in decreased susceptibility to protein:
- TNFSF10 (PMID 23711929)

Interactions in context:
- [[Ascorbic Acid co-treated with Chir 99021 co-treated with XAV939 co-treated with BMP4 protein co-treated with FGF1 protein co-treated with WNT3A protein co-treated with HGF protein] co-treated with [INHBA protein binds to INHBA protein]] results in increased expression of A2M mRNA (PMID 34480604)
- [Ascorbic Acid co-treated with beta-glycerophosphoric acid co-treated with Dexamethasone co-treated with INS protein] results in increased expression of ABCA1 mRNA (PMID 25932594)
- [Bexarotene co-treated with [Ascorbic Acid co-treated with beta-glycerophosphoric acid co-treated with Dexamethasone co-treated with INS protein]] results in increased expression of ABCA1 protein (PMID 25932594)
- [diazepinylbenzoic acid co-treated with [Ascorbic Acid co-treated with beta-glycerophosphoric acid co-treated with Dexamethasone co-treated with INS protein]] results in decreased expression of ABCA1 mRNA (PMID 25932594)
- diazepinylbenzoic acid inhibits the reaction [[LG 100268 co-treated with [Ascorbic Acid co-treated with beta-glycerophosphoric acid co-treated with Dexamethasone co-treated with INS protein]] results in increased expression of ABCA1 mRNA] (PMID 25932594)
- diazepinylbenzoic acid inhibits the reaction [[tributyltin co-treated with [Ascorbic Acid co-treated with beta-glycerophosphoric acid co-treated with Dexamethasone co-treated with INS protein]] results in increased expression of ABCA1 mRNA] (PMID 25932594)
- [LG 100268 co-treated with [Ascorbic Acid co-treated with beta-glycerophosphoric acid co-treated with Dexamethasone co-treated with INS protein]] results in increased expression of ABCA1 mRNA (PMID 25932594)
- [Quercetin co-treated with Ascorbic Acid] results in decreased expression of ABCA1 mRNA (PMID 17639512)
- [Rosiglitazone co-treated with [Ascorbic Acid co-treated with beta-glycerophosphoric acid co-treated with Dexamethasone co-treated with INS protein]] results in increased expression of ABCA1 protein (PMID 25932594)
- [T0901317 co-treated with [Ascorbic Acid co-treated with beta-glycerophosphoric acid co-treated with Dexamethasone co-treated with INS protein]] results in increased expression of ABCA1 mRNA (PMID 25932594)
- [tributyltin co-treated with [Ascorbic Acid co-treated with beta-glycerophosphoric acid co-treated with Dexamethasone co-treated with INS protein]] results in increased expression of ABCA1 mRNA (PMID 25932594)
- [tributyltin co-treated with [Ascorbic Acid co-treated with beta-glycerophosphoric acid co-treated with Dexamethasone co-treated with INS protein]] results in increased expression of ABCA1 protein (PMID 25932594)
- Ascorbic Acid inhibits the reaction [3',4',7-trihydroxyisoflavone results in decreased expression of ABCB1 mRNA] (PMID 22914566)
- [[Ascorbic Acid co-treated with Chir 99021 co-treated with XAV939 co-treated with BMP4 protein co-treated with FGF1 protein co-treated with WNT3A protein co-treated with HGF protein] co-treated with [INHBA protein binds to INHBA protein]] results in decreased expression of ABCC1 mRNA (PMID 34480604)
- Ascorbic Acid inhibits the reaction [3',4',7-trihydroxyisoflavone results in decreased expression of ABCC1 mRNA] (PMID 22914566)
- Ascorbic Acid inhibits the reaction [3',4',7-trihydroxyisoflavone results in decreased expression of ABCC2 mRNA] (PMID 22914566)
- Ascorbic Acid inhibits the reaction [4-hydroxy-2-nonenal inhibits the reaction [ABCC2 protein results in increased transport of 5(6)-carboxy-2',7'-dichlorofluorescein]] (PMID 19326901)
- Ascorbic Acid promotes the reaction [ABCC2 protein results in increased transport of 5(6)-carboxy-2',7'-dichlorofluorescein] (PMID 19326901)
- IL1B protein inhibits the reaction [[TGFB3 protein co-treated with Ascorbic Acid co-treated with Dexamethasone] results in increased expression of ACAN mRNA] (PMID 26526931)
- Resveratrol inhibits the reaction [IL1B protein inhibits the reaction [[TGFB3 protein co-treated with Ascorbic Acid co-treated with Dexamethasone] results in increased expression of ACAN mRNA]] (PMID 26526931)
- [TGFB3 protein co-treated with Ascorbic Acid co-treated with Dexamethasone] results in increased expression of ACAN mRNA (PMID 26526931)
- Ascorbic Acid inhibits the reaction [epigallocatechin gallate results in decreased activity of ACE protein] (PMID 28544013)
- [Quercetin co-treated with Ascorbic Acid] results in decreased expression of ACE2 mRNA (PMID 17639512)
- Ascorbic Acid inhibits the reaction [Glucose results in decreased activity of ACHE protein] (PMID 26163454)
- [[Ascorbic Acid co-treated with Chir 99021 co-treated with XAV939 co-treated with BMP4 protein co-treated with FGF1 protein co-treated with WNT3A protein co-treated with HGF protein] co-treated with [INHBA protein binds to INHBA protein]] results in increased expression of ACSL5 mRNA (PMID 34480604)
- [Ascorbic Acid co-treated with TGFB1 protein] results in increased expression of ACTA2 mRNA (PMID 18607632)
- [Ascorbic Acid co-treated with TGFB1 protein] results in increased expression of ACTA2 protein (PMID 18607632)
- Ascorbic Acid promotes the reaction [Quartz results in increased expression of ACTA2 mRNA] (PMID 27381660)
- [Mercaptoethanol co-treated with Ascorbic Acid] results in increased expression of ACTA2 protein (PMID 17053324)
- [[Ascorbic Acid co-treated with Chir 99021 co-treated with XAV939 co-treated with BMP4 protein co-treated with FGF1 protein co-treated with WNT3A protein co-treated with HGF protein] co-treated with [INHBA protein binds to INHBA protein]] results in decreased expression of ACTN2 mRNA (PMID 34480604)
- [[Ascorbic Acid co-treated with Chir 99021 co-treated with XAV939 co-treated with BMP4 protein co-treated with FGF1 protein co-treated with WNT3A protein co-treated with HGF protein] co-treated with [INHBA protein binds to INHBA protein]] results in increased expression of AFP mRNA (PMID 34480604)
- [Ascorbic Acid co-treated with Copper Sulfate] promotes the reaction [AGT protein modified form results in increased chemical synthesis of [4-hydroxy-2-nonenal binds to AGT protein modified form]] (PMID 31144504)
- [Ascorbic Acid co-treated with Copper Sulfate] promotes the reaction [AGT protein modified form results in increased chemical synthesis of [pyruvamide binds to AGT protein modified form]] (PMID 31144504)
- Ascorbic Acid promotes the reaction [linoleic acid hydroperoxide results in increased lipidation of AGT protein modified form] (PMID 26111765)
- Losartan inhibits the reaction [[AGT protein modified form co-treated with Ascorbic Acid co-treated with Copper Sulfate] results in increased chemical synthesis of [4-hydroxy-2-nonenal binds to AGT protein modified form]] (PMID 31144504)
- Losartan inhibits the reaction [[AGT protein modified form co-treated with Ascorbic Acid co-treated with Copper Sulfate] results in increased chemical synthesis of [pyruvamide binds to AGT protein modified form]] (PMID 31144504)
- [[Ascorbic Acid co-treated with Chir 99021 co-treated with XAV939 co-treated with BMP4 protein co-treated with FGF1 protein co-treated with WNT3A protein co-treated with HGF protein] co-treated with [INHBA protein binds to INHBA protein]] results in increased expression of ALB mRNA (PMID 34480604)
- [[Ascorbic Acid co-treated with Chir 99021 co-treated with XAV939 co-treated with BMP4 protein co-treated with FGF1 protein co-treated with WNT3A protein co-treated with HGF protein] co-treated with [INHBA protein binds to INHBA protein]] results in decreased expression of ALDOA mRNA (PMID 34480604)
- [Quercetin co-treated with Ascorbic Acid] results in decreased expression of ALPI mRNA (PMID 17639512)
- [Ascorbic Acid co-treated with beta-glycerophosphoric acid co-treated with Dexamethasone] results in increased expression of ALPL mRNA (PMID 26424790)
- EZH2 protein inhibits the reaction [[Ascorbic Acid co-treated with beta-glycerophosphoric acid co-treated with Dexamethasone] results in increased expression of ALPL mRNA] (PMID 26424790)
- [[Ascorbic Acid co-treated with Chir 99021 co-treated with XAV939 co-treated with BMP4 protein co-treated with FGF1 protein co-treated with WNT3A protein co-treated with HGF protein] co-treated with [INHBA protein binds to INHBA protein]] results in increased expression of AMHR2 mRNA (PMID 34480604)
- [Quercetin co-treated with Ascorbic Acid] results in decreased expression of ANPEP mRNA (PMID 17639512)
- [[Ascorbic Acid co-treated with Chir 99021 co-treated with XAV939 co-treated with BMP4 protein co-treated with FGF1 protein co-treated with WNT3A protein co-treated with HGF protein] co-treated with [INHBA protein binds to INHBA protein]] results in increased expression of ANXA1 mRNA (PMID 34480604)
- [Quercetin co-treated with Ascorbic Acid] results in increased expression of ANXA1 mRNA (PMID 17639512)
- [[Ascorbic Acid co-treated with Chir 99021 co-treated with XAV939 co-treated with BMP4 protein co-treated with FGF1 protein co-treated with WNT3A protein co-treated with HGF protein] co-treated with [INHBA protein binds to INHBA protein]] results in increased expression of APOA1 mRNA (PMID 34480604)
- Ascorbic Acid promotes the reaction [Flavonoids inhibits the reaction [Copper results in increased oxidation of APOB protein]] (PMID 17475462)
- Ascorbic Acid promotes the reaction [Quercetin inhibits the reaction [Copper results in increased oxidation of APOB protein]] (PMID 17475462)
- [Quercetin co-treated with Ascorbic Acid] results in decreased expression of APOB mRNA (PMID 17639512)
- [Quercetin co-treated with Ascorbic Acid] results in decreased expression of APOM mRNA (PMID 17639512)
- APP protein inhibits the reaction [Copper results in increased oxidation of Ascorbic Acid] (PMID 24276282)
- [[APP protein modified form binds to Copper] which co-treated with Ascorbic Acid] results in increased oxidation of phosphatidylcholine hydroperoxide (PMID 17964426)
- [[[APP protein modified form binds to Copper] which co-treated with Ascorbic Acid] results in increased oxidation of phosphatidylcholine hydroperoxide] which results in increased chemical synthesis of 4-hydroxy-2-nonenal (PMID 17964426)
- [[APP protein modified form binds to Copper] which co-treated with Ascorbic Acid] results in increased oxidation of Phosphatidylcholines (PMID 17964426)
- [[[APP protein modified form binds to Copper] which co-treated with Ascorbic Acid] results in increased oxidation of Phosphatidylcholines] which results in increased chemical synthesis of phosphatidylcholine hydroperoxide (PMID 17964426)
- [APP protein modified form binds to Copper] which results in increased oxidation of Ascorbic Acid (PMID 24276282)
- APP protein modified form inhibits the reaction [[Copper co-treated with Ascorbic Acid] results in increased oxidation of phosphatidylcholine hydroperoxide] (PMID 17964426)
- [APP protein modified form inhibits the reaction [[Copper co-treated with Ascorbic Acid] results in increased oxidation of phosphatidylcholine hydroperoxide]] which results in increased chemical synthesis of 4-hydroxy-2-nonenal (PMID 17964426)
- APP protein modified form results in increased oxidation of Ascorbic Acid (PMID 17964426)
- Copper promotes the reaction [APP protein modified form results in increased oxidation of Ascorbic Acid] (PMID 17964426)
- Deferoxamine inhibits the reaction [[[[APP protein modified form binds to Copper] which co-treated with Ascorbic Acid] results in increased oxidation of phosphatidylcholine hydroperoxide] which results in increased chemical synthesis of 4-hydroxy-2-nonenal] (PMID 17964426)
- Edetic Acid inhibits the reaction [[[[APP protein modified form binds to Copper] which co-treated with Ascorbic Acid] results in increased oxidation of phosphatidylcholine hydroperoxide] which results in increased chemical synthesis of 4-hydroxy-2-nonenal] (PMID 17964426)
- Edetic Acid inhibits the reaction [[[[APP protein modified form binds to Copper] which co-treated with Ascorbic Acid] results in increased oxidation of Phosphatidylcholines] which results in increased chemical synthesis of phosphatidylcholine hydroperoxide] (PMID 17964426)
- Penicillamine inhibits the reaction [[[[APP protein modified form binds to Copper] which co-treated with Ascorbic Acid] results in increased oxidation of Phosphatidylcholines] which results in increased chemical synthesis of phosphatidylcholine hydroperoxide] (PMID 17964426)
- Trientine inhibits the reaction [[[[APP protein modified form binds to Copper] which co-treated with Ascorbic Acid] results in increased oxidation of phosphatidylcholine hydroperoxide] which results in increased chemical synthesis of 4-hydroxy-2-nonenal] (PMID 17964426)
- Trientine inhibits the reaction [[[[APP protein modified form binds to Copper] which co-treated with Ascorbic Acid] results in increased oxidation of Phosphatidylcholines] which results in increased chemical synthesis of phosphatidylcholine hydroperoxide] (PMID 17964426)
- [Quercetin co-treated with Ascorbic Acid] results in decreased expression of AQP3 mRNA (PMID 17639512)
- [Quercetin co-treated with Ascorbic Acid] results in increased expression of ARHGDIB mRNA (PMID 17639512)
- [[Ascorbic Acid co-treated with Chir 99021 co-treated with XAV939 co-treated with BMP4 protein co-treated with FGF1 protein co-treated with WNT3A protein co-treated with HGF protein] co-treated with [INHBA protein binds to INHBA protein]] results in decreased expression of ASCL1 mRNA (PMID 34480604)
- [Ascorbic Acid co-treated with beta-glycerophosphoric acid co-treated with Dexamethasone] results in decreased expression of ATAD2 mRNA (PMID 26424790)
- [Ascorbic Acid co-treated with beta-glycerophosphoric acid co-treated with Dexamethasone] results in increased expression of ATAD2B mRNA (PMID 26424790)
- [Quercetin co-treated with Ascorbic Acid] results in increased expression of ATF3 mRNA (PMID 17639512)
- Ascorbic Acid inhibits the reaction [potassium chromate(VI) results in increased expression of ATM protein modified form] (PMID 25977998)
- [Quercetin co-treated with Ascorbic Acid] results in increased expression of AURKB mRNA (PMID 17639512)
- Ascorbic Acid inhibits the reaction [Hydrogen Peroxide results in decreased expression of BACH1 protein] (PMID 28285367)
- [juglone co-treated with Ascorbic Acid] results in increased expression of BAD protein (PMID 29992683)
- [Arsenic Trioxide co-treated with Ascorbic Acid co-treated with Disulfiram] results in decreased expression of BAK1 protein (PMID 24126434)
- [Arsenic Trioxide co-treated with Ascorbic Acid co-treated with Disulfiram] results in increased expression of BAX protein (PMID 24126434)
- [Arsenic Trioxide results in increased susceptibility to Ascorbic Acid] which results in increased expression of BAX protein (PMID 38160894)
- Ascorbic Acid inhibits the reaction [deoxynivalenol results in increased expression of BAX protein] (PMID 17166419)
- Ascorbic Acid inhibits the reaction [Silicon Dioxide results in increased expression of BAX mRNA] (PMID 22245848)
- Ascorbic Acid inhibits the reaction [Silicon Dioxide results in increased expression of BAX protein] (PMID 22245848)
- [juglone co-treated with Ascorbic Acid] results in increased expression of BAX protein (PMID 29992683)
- [Ascorbic Acid co-treated with Zinc Acetate co-treated with motexafin gadolinium] results in decreased expression of BBC3 protein (PMID 20530418)
- benzyloxycarbonylleucyl-leucyl-leucine aldehyde inhibits the reaction [[Ascorbic Acid co-treated with Zinc Acetate co-treated with motexafin gadolinium] results in decreased expression of BBC3 protein] (PMID 20530418)
- [Arsenic Trioxide co-treated with Ascorbic Acid co-treated with Disulfiram] results in decreased expression of BCL2 protein (PMID 24126434)
- [Ascorbic Acid co-treated with Quartz] results in increased expression of BCL2 mRNA (PMID 27381660)
- Ascorbic Acid inhibits the reaction [deoxynivalenol results in decreased expression of BCL2 protein] (PMID 17166419)
- Ascorbic Acid inhibits the reaction [Silicon Dioxide results in decreased expression of BCL2 mRNA] (PMID 22245848)
- Ascorbic Acid inhibits the reaction [Silicon Dioxide results in decreased expression of BCL2 protein] (PMID 22245848)
- BCL2 protein results in increased abundance of Ascorbic Acid (PMID 15449323)
- [Quercetin co-treated with Ascorbic Acid] results in decreased expression of BCL2L14 mRNA (PMID 17639512)
- [BDNF protein co-treated with GDNF protein co-treated with Cyclic AMP co-treated with TGFB3 protein co-treated with Ascorbic Acid] results in decreased expression of E2F2 mRNA (PMID 33713149)
- [BDNF protein co-treated with GDNF protein co-treated with Cyclic AMP co-treated with TGFB3 protein co-treated with Ascorbic Acid] results in decreased expression of FOXM1 mRNA (PMID 33713149)
- [BDNF protein co-treated with GDNF protein co-treated with Cyclic AMP co-treated with TGFB3 protein co-treated with Ascorbic Acid] results in decreased expression of FZD10 mRNA (PMID 33713149)
- [BDNF protein co-treated with GDNF protein co-treated with Cyclic AMP co-treated with TGFB3 protein co-treated with Ascorbic Acid] results in decreased expression of GLI1 mRNA (PMID 33713149)
- [BDNF protein co-treated with GDNF protein co-treated with Cyclic AMP co-treated with TGFB3 protein co-treated with Ascorbic Acid] results in decreased expression of HES3 mRNA (PMID 33713149)
- [BDNF protein co-treated with GDNF protein co-treated with Cyclic AMP co-treated with TGFB3 protein co-treated with Ascorbic Acid] results in decreased expression of HOXB1 mRNA (PMID 33713149)
- [BDNF protein co-treated with GDNF protein co-treated with Cyclic AMP co-treated with TGFB3 protein co-treated with Ascorbic Acid] results in decreased expression of INHBE mRNA (PMID 33713149)
- [BDNF protein co-treated with GDNF protein co-treated with Cyclic AMP co-treated with TGFB3 protein co-treated with Ascorbic Acid] results in decreased expression of LEF1 mRNA (PMID 33713149)
- [BDNF protein co-treated with GDNF protein co-treated with Cyclic AMP co-treated with TGFB3 protein co-treated with Ascorbic Acid] results in decreased expression of TERT mRNA (PMID 33713149)
- [BDNF protein co-treated with GDNF protein co-treated with Cyclic AMP co-treated with TGFB3 protein co-treated with Ascorbic Acid] results in increased expression of CNTN1 mRNA (PMID 33713149)
- [BDNF protein co-treated with GDNF protein co-treated with Cyclic AMP co-treated with TGFB3 protein co-treated with Ascorbic Acid] results in increased expression of DLG4 mRNA (PMID 33713149)
- [BDNF protein co-treated with GDNF protein co-treated with Cyclic AMP co-treated with TGFB3 protein co-treated with Ascorbic Acid] results in increased expression of GABRA2 mRNA (PMID 33713149)
- [BDNF protein co-treated with GDNF protein co-treated with Cyclic AMP co-treated with TGFB3 protein co-treated with Ascorbic Acid] results in increased expression of GFAP mRNA (PMID 33713149)
- [BDNF protein co-treated with GDNF protein co-treated with Cyclic AMP co-treated with TGFB3 protein co-treated with Ascorbic Acid] results in increased expression of GRIA2 mRNA (PMID 33713149)
- [BDNF protein co-treated with GDNF protein co-treated with Cyclic AMP co-treated with TGFB3 protein co-treated with Ascorbic Acid] results in increased expression of GRIN1 mRNA (PMID 33713149)
- [BDNF protein co-treated with GDNF protein co-treated with Cyclic AMP co-treated with TGFB3 protein co-treated with Ascorbic Acid] results in increased expression of GRIN2A mRNA (PMID 33713149)
- [BDNF protein co-treated with GDNF protein co-treated with Cyclic AMP co-treated with TGFB3 protein co-treated with Ascorbic Acid] results in increased expression of GRIN2B mRNA (PMID 33713149)
- [BDNF protein co-treated with GDNF protein co-treated with Cyclic AMP co-treated with TGFB3 protein co-treated with Ascorbic Acid] results in increased expression of MAP2 protein (PMID 33713149)
- [BDNF protein co-treated with GDNF protein co-treated with Cyclic AMP co-treated with TGFB3 protein co-treated with Ascorbic Acid] results in increased expression of RBFOX3 mRNA (PMID 33713149)
- [BDNF protein co-treated with GDNF protein co-treated with Cyclic AMP co-treated with TGFB3 protein co-treated with Ascorbic Acid] results in increased expression of RBFOX3 protein (PMID 33713149)
- [BDNF protein co-treated with GDNF protein co-treated with Cyclic AMP co-treated with TGFB3 protein co-treated with Ascorbic Acid] results in increased expression of S100B mRNA (PMID 33713149)
- [BDNF protein co-treated with GDNF protein co-treated with Cyclic AMP co-treated with TGFB3 protein co-treated with Ascorbic Acid] results in increased expression of S100B protein (PMID 33713149)
- [BDNF protein co-treated with GDNF protein co-treated with Cyclic AMP co-treated with TGFB3 protein co-treated with Ascorbic Acid] results in increased expression of SCN2A mRNA (PMID 33713149)
- [BDNF protein co-treated with GDNF protein co-treated with Cyclic AMP co-treated with TGFB3 protein co-treated with Ascorbic Acid] results in increased expression of SLC17A6 mRNA (PMID 33713149)
- [BDNF protein co-treated with GDNF protein co-treated with Cyclic AMP co-treated with TGFB3 protein co-treated with Ascorbic Acid] results in increased expression of SLC17A7 protein (PMID 33713149)
- [BDNF protein co-treated with GDNF protein co-treated with Cyclic AMP co-treated with TGFB3 protein co-treated with Ascorbic Acid] results in increased expression of SYN mRNA (PMID 33713149)
- [BDNF protein co-treated with GDNF protein co-treated with Cyclic AMP co-treated with TGFB3 protein co-treated with Ascorbic Acid] results in increased expression of SYN protein (PMID 33713149)
- [BDNF protein co-treated with GDNF protein co-treated with Cyclic AMP co-treated with TGFB3 protein co-treated with Ascorbic Acid] results in increased expression of TUBB3 protein (PMID 33713149)
- [Ascorbic Acid co-treated with beta-glycerophosphoric acid co-treated with Dexamethasone co-treated with INS protein] results in increased expression of BGLAP mRNA (PMID 25932594)
- [Ascorbic Acid co-treated with Dexamethasone] results in increased expression of BGLAP mRNA (PMID 12510807)
- Bexarotene inhibits the reaction [[Ascorbic Acid co-treated with beta-glycerophosphoric acid co-treated with Dexamethasone co-treated with INS protein] results in increased expression of BGLAP mRNA] (PMID 25932594)
- [Cholecalciferol co-treated with beta-glycerophosphoric acid co-treated with Ascorbic Acid] results in increased expression of BGLAP protein (PMID 17692823)
- Rosiglitazone inhibits the reaction [[Ascorbic Acid co-treated with beta-glycerophosphoric acid co-treated with Dexamethasone co-treated with INS protein] results in increased expression of BGLAP mRNA] (PMID 25932594)
- tributyltin inhibits the reaction [[Ascorbic Acid co-treated with beta-glycerophosphoric acid co-treated with Dexamethasone co-treated with INS protein] results in increased expression of BGLAP mRNA] (PMID 25932594)
- [Ascorbic Acid co-treated with Copper] affects the cleavage of BGLAP3 protein (PMID 11396734)
- BGLAP3 protein binds to Ascorbic Acid (PMID 11396734)
- [juglone co-treated with Ascorbic Acid] affects the expression of BID protein (PMID 29992683)
- [Quercetin co-treated with Ascorbic Acid] results in increased expression of BIRC3 mRNA (PMID 17639512)
- [Arsenic Trioxide co-treated with Ascorbic Acid] results in decreased expression of BKGD mRNA (PMID 25555879)
- [[Ascorbic Acid co-treated with Chir 99021 co-treated with XAV939 co-treated with BMP4 protein co-treated with FGF1 protein co-treated with WNT3A protein co-treated with HGF protein] co-treated with [INHBA protein binds to INHBA protein]] results in decreased expression of CDC20 mRNA (PMID 34480604)
- [[Ascorbic Acid co-treated with Chir 99021 co-treated with XAV939 co-treated with BMP4 protein co-treated with FGF1 protein co-treated with WNT3A protein co-treated with HGF protein] co-treated with [INHBA protein binds to INHBA protein]] results in decreased expression of CYP24A1 mRNA (PMID 34480604)
- [[Ascorbic Acid co-treated with Chir 99021 co-treated with XAV939 co-treated with BMP4 protein co-treated with FGF1 protein co-treated with WNT3A protein co-treated with HGF protein] co-treated with [INHBA protein binds to INHBA protein]] results in decreased expression of DCX mRNA (PMID 34480604)
